# FruR regulon

Organism: Lactobacillus casei ATCC 334
Source: RegPrecise 3
Regulator type: Transcription factor
Regulation mode: repressor
Size: 3 genes in 1 operons
Method: comparative genomics reconstruction; positions are relative to the first gene's start codon

Regulated operons:
Operon fruR-fruB-fruA
  Sites: TGACAGTTGTTGAATGTTTT at -82 (score 5.1); TGAATGTTTTTGCACGTTTT at -72 (score 5.9)
  fruR (LSEI_1349): Fructose utilization transcriptional regulator FruR, DeoR family
  fruB (LSEI_1348): 1-phosphofructokinase (EC 2.7.1.56)
  fruA (LSEI_1347): Fructose-specific PTS, EIIABC component (EC 2.7.1.69)

Biological process: Fructose utilization
Effector: Fructose-6-phosphate
Regulator family: DeoR
Regulator locus tag: LSEI_1349
Regulog: FruR - Lactobacillaceae
